Relations of Homo sapiens CCDC196 in Comparative Toxicogenomics Database, through Pathway Commons

CCDC196 is affected by FR900359 [PMID 37730182]; aflatoxin B1 [PMID 27153756]; bisphenol A [PMID 31601247]; butanal [PMID 26079696]; fulvestrant [PMID 31601247]; propofol [PMID 35238236]; silicon dioxide [PMID 23806026]; sodium arsenite [PMID 29301061]; valproic acid [PMID 29154799].